MNXR144315: sterol 3beta-glucosyltransferase

Reaction: UDP (MNXM1102128) + trans-Androsterone 3beta-D-glucoside (MNXM169282) = UDP-alpha-D-glucose (MNXM1364019) + trans-Androsterone (MNXM165189)
Not balanced or not checked.
Compounds:
- UDP (MNXM1102128; chebi:58223), C9H11N2O12P2, charge -3, SMILES O=C1C=CN([C@@H]2O[C@H](COP(=O)([O-])OP(=O)([O-])[O-])[C@@H](O)[C@H]2O)C(=O)N1
- trans-Androsterone 3beta-D-glucoside (MNXM169282; sabiorkM:25182)
- UDP-alpha-D-glucose (MNXM1364019; chebi:58885), C15H22N2O17P2, charge -2, SMILES O=C1C=CN([C@@H]2O[C@H](COP(=O)([O-])OP(=O)([O-])O[C@H]3O[C@H](CO)[C@@H](O)[C@H](O)[C@H]3O)[C@@H](O)[C@H]2O)C(=O)N1
- trans-Androsterone (MNXM165189; sabiorkM:25181), C19H30O2, charge 0, SMILES CC12CCC3C(CCC4CC(O)CCC43C)C1CCC2=O
EC numbers: 2.4.1.173 (sterol 3beta-glucosyltransferase)

The same reaction in each source database:
- SABIO-RK 10361: UDPglucose + trans-Androsterone = UDP + trans-Androsterone 3beta-D-glucoside
